Enzyme: protein-Npi-phosphohistidine---N-acetyl-D-glucosamine phosphotransferase
EC 2.7.1.193
Class: Transferases > Transferring phosphorus-containing groups > Phosphotransferases with an alcohol group as acceptor
Systematic name: protein-Npi-phospho-L-histidine:N-acetyl-D-glucosamine Npi-phosphotransferase
Also called: nagE (gene name); N-acetyl-D-glucosamine PTS permease; EIINag; Enzyme IINag; EIICBANag

Reaction:
  [protein]-Npi-phospho-L-histidine + N-acetyl-D-glucosamine[side 1] = [protein]-L-histidine + N-acetyl-D-glucosamine 6-phosphate[side 2]

Reactions in KEGG:
  Protein N(pi)-phospho-L-histidine + N-Acetyl-D-glucosamine <=> Protein histidine + N-Acetyl-D-glucosamine 6-phosphate (R05199)

Substrates:
  [protein]-Npi-phospho-L-histidine; N-acetyl-D-glucosamine[side 1]

Products:
  [protein]-L-histidine; N-acetyl-D-glucosamine 6-phosphate[side 2]

Pathways:
  Amino sugar and nucleotide sugar metabolism (map00520)

Comment:
  This enzyme is a component (known as enzyme II) of a phosphoenolpyruvate (PEP)-dependent, sugar transporting phosphotransferase system (PTS). The system, which is found only in prokaryotes, simultaneously transports its substrate from the periplasm or extracellular space into the cytoplasm and phosphorylates it. The phosphate donor, which is shared among the different systems, is a phospho-carrier protein of low molecular mass that has been phosphorylated by EC 2.7.3.9 (phosphoenolpyruvate---protein phosphotransferase). Enzyme II, on the other hand, is specific for a particular substrate, although in some cases alternative substrates can be transported with lower efficiency. The reaction involves a successive transfer of the phosphate group to several amino acids within the enzyme before the final transfer to the substrate.

Orthologs:
  N-acetylglucosamine PTS system EIIB component (nagEb, K02803)
  N-acetylglucosamine PTS system EIICBA or EIICB component (nagE, K02804): E. coli nagE

History:
  EC 2.7.1.193 created 1972 as EC 2.7.1.69, part transferred 2016 to EC 2.7.1.193

References:
  White RJ. The role of the phosphoenolpyruvate phosphotransferase system in the transport of N-acetyl-D-glucosamine by Escherichia coli. Biochem J 118:89-92 (1970) PMID:4919472
  Rogers MJ et al. Nucleotide sequences of the Escherichia coli nagE and nagB genes: the structural genes for the N-acetylglucosamine transport protein of the bacterial phosphoenolpyruvate: sugar phosphotransferase system and for glucosamine-6-phosphate deaminase. Gene 62:197-207 (1988) PMID:3284790
  Peri KG and Waygood EB. Sequence of cloned enzyme IIN-acetylglucosamine of the phosphoenolpyruvate:N-acetylglucosamine phosphotransferase system of Escherichia  coli. Biochemistry 27:6054-61 (1988) PMID:3056518
  Plumbridge J. An alternative route for recycling of N-acetylglucosamine from peptidoglycan involves the N-acetylglucosamine phosphotransferase system in Escherichia coli. J Bacteriol 191:5641-7 (2009) PMID:19617367
